Caption: . The group flow chart of the entire article.
Paper: miR-125 regulates PI3K/Akt/mTOR signaling pathway in rheumatoid arthritis rats via PARP2. Kai Liu, et al. Biosci Rep. 2019 Jan 31;39(1):BSR20180890. PMC6328865, F1
Pathway figure: miR-125 regulates PI3K/Akt/mTOR signaling pathway in rheumatoid arthritis rats via PARP2
